Compound: 2-Nitrotoluene
KEGG compound C19597

Properties:
- Formula: C7H7NO2
- Exact mass: 137.0477
- Mol weight: 137.14

Cross-references:
- CAS: 88-72-2
- PubChem: 124490268
